ARID4A
Type: protein
Organism: Homo sapiens
Identifier: P29374
Protein name: AT-rich interactive domain-containing protein 4A

Curated causal relations that act on it:
CDK2 (Cyclin-dependent kinase 2) down-regulates ARID4A by phosphorylation at Ser864 (RKILGQSsPEKKIRI), Ser1007 (QHNFSVAsPLTLSQD).
  Evidence (PMID 21148318; Homo sapiens): In the present study we identified rbp1 as a novel cdk substrate. Rbp1 is phosphorylated by cdk2 on serines 864 and 1007, which are n- and c-terminal to the lxcxe motif, respectively. Cdk2-mediated phosphorylation of rbp1 or prb destabilizes their interaction in vitro, with concurrent phosphorylation of both proteins leading to their dissociation
  Evidence (PMID 21148318; Homo sapiens): We identified rbp1 as a novel cdk substrate. Rbp1 is phosphorylated by cdk2 on serines 864 and 1007, which are n- and c-terminal to the lxcxe motif, respectively. Cdk2-mediated phosphorylation of rbp1 or prb destabilizes their interaction in vitro, with concurrent phosphorylation of both proteins leading to their dissociation